MNXR132368: reaction in the MetaNetX namespace

Reaction: epsilon-Hydroxyhexanoyl-L-glutamyl-L-leucyl-2,3-diaminopropionyl-L-valyl-L-aspartyl-D-leucyl-L-leucyl-N-acetylcysteamine thioester + H2O = epsilon-Hydroxyhexanoyl-L-glutamyl-L-leucyl-2,3-diaminopropionyl-L-valyl-L-aspartyl-D-leucyl-L-leucine + N-acetylcysteamine
Not balanced or not checked.
Compounds:
- epsilon-Hydroxyhexanoyl-L-glutamyl-L-leucyl-2,3-diaminopropionyl-L-valyl-L-aspartyl-D-leucyl-L-leucyl-N-acetylcysteamine thioester (MNXM164762; sabiorkM:29473)
- H2O (WATER; mnx:WATER), H2O, charge 0, SMILES [H]O[H]
- epsilon-Hydroxyhexanoyl-L-glutamyl-L-leucyl-2,3-diaminopropionyl-L-valyl-L-aspartyl-D-leucyl-L-leucine (MNXM167694; sabiorkM:29474)
- N-acetylcysteamine (MNXM63546; chebi:74410), C4H9NOS, charge 0, SMILES CC(=O)NCCS
EC numbers: 3.1.2

The same reaction in each source database:
- SABIO-RK 13824: H2O + epsilon-Hydroxyhexanoyl-L-glutamyl-L-leucyl-2,3-diaminopropionyl-L-valyl-L-aspartyl-D-leucyl-L-leucyl-N-acetylcysteamine thioester = N-Acetylcysteamine + epsilon-Hydroxyhexanoyl-L-glutamyl-L-leucyl-2,3-diaminopropionyl-L-valyl-L-aspartyl-D-leucyl-L-leucine
